DTTP biosynthesis in Pyrococcus horikoshii (strain ATCC 700860 / DSM 12428 / JCM 9974 / NBRC 100139 / OT-3)

Class: Pyrimidine metabolism

Member: Flavin-dependent thymidylate synthase, gene thyX (PH0762), UniProt O58498, EC 2.1.1.148
  dUMP + (6R)-5,10-methylene-5,6,7,8-tetrahydrofolate + NADPH + H(+) = dTMP + (6S)-5,6,7,8-tetrahydrofolate + NADP(+) [RHEA:29043]
  Cofactors: FAD
  Function: Catalyzes the reductive methylation of 2'-deoxyuridine-5'-monophosphate (dUMP) to 2'-deoxythymidine-5'-monophosphate (dTMP) while utilizing 5,10-methylenetetrahydrofolate (mTHF) as the methyl donor, and NADPH and FADH(2) as the reductant.
  Evidence for the pathway: by sequence model
